A compound

## Properties
* Formula: C6H12O5
* Exact mass: 164.0685
* Mol weight: 164.16

This compound is (-)-Viburnitol.
KEGG compound C08259

## Cross-references
* CAS: 488-76-6
* PubChem: 10458
* KNApSAcK: C00001174
* NIKKAJI: J17.785G
